RpiR regulon
Lactobacillus salivarius subsp. salivarius UCC118, RegPrecise 3

Biological process: Sugar utilization
Regulator family: RpiR
Regulator locus tag: LSL_1438
Regulog: RpiR - Lactobacillaceae
Regulator type: Transcription factor
Regulation mode: repressor
Size: 3 genes in 2 operons
Method: comparative genomics reconstruction; positions are relative to the first gene's start codon

Regulated operons:
- rpiR. Site: AGAAATTAATTTTCA at -104 (score 5.6). Genes: rpiR (LSL_1438): Predicted sugar utilization transcriptional regulator, RpiR family.
- rpiA-COG0673. Site: TGAAAATTAATTTCT at -42 (score 5.6). Genes: rpiA (LSL_1439): Ribose 5-phosphate isomerase (EC 5.3.1.6); COG0673 (LSL_1440): oxidoreductase, Gfo/Idh/MocA family.
